MNXR183064: sucrose:2,1-beta-D-fructan 1-beta-D-fructosyltransferase

Reaction: sucrose = D-glucose + (Fru)1(*)2
Not balanced or not checked.
Compounds:
- sucrose (MNXM1104180; chebi:17992), C12H22O11, charge 0, SMILES OC[C@H]1O[C@@](CO)(O[C@H]2O[C@H](CO)[C@@H](O)[C@H](O)[C@H]2O)[C@@H](O)[C@@H]1O
- D-glucose (MNXM1364061; chebi:4167), C6H12O6, charge 0, SMILES OC[C@H]1OC(O)[C@H](O)[C@@H](O)[C@@H]1O
- (Fru)1(*)2 (MNXM173984; seedM:cpd21664)

The same reaction in each source database:
- ModelSEED rxn39597 (sucrose:2,1-beta-D-fructan 1-beta-D-fructosyltransferase): Sucrose = D-Glucose + (Fru)1(*)2
- ModelSEED rxn39601: D-Glucose + (Fru)1(*)2 = Sucrose
